Regulon: SO0193 regulon
Organism: Shewanella putrefaciens CN-32
Source: RegPrecise 3
Regulator type: Transcription factor
Regulation mode: repressor
Size: 2 genes in 1 operons
Method: comparative genomics reconstruction; positions are relative to the first gene's start codon
Biological process: Fatty acid metabolism
Regulator family: TetR
Regulator locus tag: Sputcn32_3546
Regulog: SO0193 - Shewanellaceae

Regulated operons:
- SO0193-lplT. Site: ATTTTGAACATTGTTTTTTAT at -66 (score 6.3). Genes: SO0193 (Sputcn32_3546): fatty acid metabolism/phospholipid synthesis transcriptional regulator, TetR family; lplT (Sputcn32_3545): Lysophospholipid transporter LplT / 2-acylglycerophosphoethanolamine acyltransferase (EC 2.3.1.40) / Acyl-[acyl-carrier-protein] synthetase (EC 6.2.1.20).
